# Aspidoalbine
KEGG compound C09038

## Properties
- Formula: C24H32N2O5
- Exact mass: 428.2311
- Mol weight: 428.5213

## Cross-references
- CAS: 2122-25-0
- PubChem: 11230
- ChEBI: 2885
- 3DMET: B02633
- NIKKAJI: J14.365K
